Pathway figure: Exogenous melatonin enhances the growth and production of bioactive metabolites in Lemna aequinoctialis culture by modulating metabolic and lipidomic profiles
Paper: Exogenous melatonin enhances the growth and production of bioactive metabolites in Lemna aequinoctialis culture by modulating metabolic and lipidomic profiles. GahYoung Baek, et al. BMC Plant Biol. 2022;22:545. PMC9701026, F3

Caption: Relative levels of L. aequinoctialis culture metabolites under various melatonin concentrations. A pathway diagram of the relative levels (relative intensity/g) of metabolites was proposed in the Kyoto Encyclopedia of Genes and Genomes (KEGG) database (http://www.genome.jp/kegg/). Data were normalized to an internal standard (myristic-d27 acid) and then multiplied by 1,000 times for simplicity. Vertical bars and error bars indicate the mean and standard deviation (n = 9, three biological replicates and three technical replicates) of the control group and the 0.1, 1, and 10 µM melatonin treatment groups on days 14 and 28. Black bars indicate no significant differences, red bars indicate statistically significant increases, and blue bars indicate statistically significant decreases by using the Kruskal-Wallis test followed by the Mann-Whitney test as a post hoc analysis with Bonferroni’s correction (p < 0.0083)
